a holo [AntG acyl-carrier protein] (cpd48597) in ModelSEED biochemistry

formula C14H26N3O8PR2S, charge 0; SMILES *[NH2+][C@@H](COP(=O)([O-])OCC(C)(C)[C@@H](O)C(=O)NCCC(=O)NCCS)C(*)=O

MetaCyc AntG-ACP

Formed in:
- 3-formamidosalicyl-[AntG acyl-carrier protein] + an L-threonyl-[AntC non-ribosomal peptide synthase] <=> H+ + a holo [AntG acyl-carrier protein] + antimycin intermediate 1-[AntC non-ribosomal peptide synthase] (rxn58133)
Consumed in:
- ATP + Anthranilate + a holo [AntG acyl-carrier protein] <=> PPi + AMP + an anthraniloyl-[AntG acyl-carrier protein] (rxn57973)